Pathway figure: Diagram depicting epinecidin-1-mediated degradation of MyD88a and downstream events
Paper: Antimicrobial Peptide Epinecidin-1 Modulates MyD88 Protein Levels via the Proteasome Degradation Pathway. Bor-Chyuan Su, et al. Mar Drugs. 2017 Nov;15(11):362. PMC5706051, F7
Automatic matches of the figure's words to Homo sapiens gene names (unchecked): TLR4, MYD88, IRAK4, IRAK1, TRAF6, TRAF3, IRF3

Caption: A diagram depicting epinecidin-1-mediated degradation of MyD88a and downstream events. LPS/TLR4 signaling is transmitted through MyD88-dependent or MyD88-independent pathways. A20 blocks TRAF6 and TRAF3. IRAK-M, and SOCS-1 suppress IRAK-1 and -4. Epinecidin-1 activates Smurf E3 ligase, which in turn facilitates MyD88 degradation by the proteasome.
